npm1b (ZFIN:ZDB-GENE-080723-7)
Organism: Danio rerio
Type: Gene Ontology causal activity model

Annotated activities:
- npm1b acts causally upstream of or within regulation of apoptotic process [genetic interaction: PMID 28432080]
- npm1b acts causally upstream of or within hemopoiesis [mutant phenotype: PMID 20197555]